altemicidin L-isoleucyltransferase
KEGG ortholog K27979
Symbol: sbzA
EC: 2.3.2.39
